Pathway: heparan sulfate biosynthesis
Organism: Drosophila pseudoobscura pseudoobscura (Fruit fly)

Class: Glycan metabolism

Member: Xylosyltransferase Oxt, gene Oxt, UniProt Q5QQ53, EC 2.4.2.26
  L-seryl-[protein] + UDP-alpha-D-xylose = 3-O-(beta-D-xylosyl)-L-seryl-[protein] + UDP + H(+) [RHEA:50192]
  Cofactors: Ca(2+), Mn(2+), Mg(2+)
  Location: Endoplasmic reticulum membrane; Single-pass type II membrane protein. Golgi apparatus membrane; Single-pass type II membrane protein
